Pathway: L-isoleucine biosynthesis
Organism: Thiobacillus denitrificans (strain ATCC 25259 / T1)

Class: Amino-acid biosynthesis

Sub-pathway: L-isoleucine from 2-oxobutanoate
Step 2 of 4: Ketol-acid reductoisomerase (NADP(+)), gene ilvC (Tbd_1989), UniProt Q3SHE4, EC 1.1.1.86
  (2R)-2,3-dihydroxy-3-methylbutanoate + NADP(+) = (2S)-2-acetolactate + NADPH + H(+) [RHEA:22068]
  (2R,3R)-2,3-dihydroxy-3-methylpentanoate + NADP(+) = (S)-2-ethyl-2-hydroxy-3-oxobutanoate + NADPH + H(+) [RHEA:13493]
  Cofactors: Mg(2+)
  Function: Involved in the biosynthesis of branched-chain amino acids (BCAA). Catalyzes an alkyl-migration followed by a ketol-acid reduction of (S)-2-acetolactate (S2AL) to yield (R)-2,3-dihydroxy-isovalerate. In the isomerase reaction, S2AL is rearranged via a Mg-dependent methyl migration to produce 3-hydroxy-3-methyl-2-ketobutyrate (HMKB). In the reductase reaction, this 2-ketoacid undergoes a metal-dependent reduction by NADPH to yield (R)-2,3-dihydroxy-isovalerate.
  Evidence for the pathway: by sequence model
